Reaction: NADP+ + 11beta,17alpha,21-Trihydroxy-5beta-pregnane-3,20-dione <-> H+ + NADPH + Cortisol (SABIO-RK)
Pathways: Steroid hormone biosynthesis
KEGG Reaction: R02841
MetaNetX Reaction: MNXR147875
Rhea Reaction: 46646

Rattus norvegicus: Delta4-3-oxosteroid 5beta-reductase (EC 1.3.1.3).
  - NADPH + H+ + Cortisol => 11beta,17alpha,21-Trihydroxy-5beta-pregnane-3,20-dione + NADP+; rate law Michaelis-Menten; pH 7.4, 25 °C; concentration(Cortisol) 6e-06 to 2.5e-05 M, Km(Cortisol) 1.1e-05 M, concentration(NADPH) 0.0001 M, kcat 0.008167 s^-1